Compound: 4-Hydroxy-2,2',4',5,5'-pentachlorobiphenyl
KEGG compound C14471
Also called: 2,2',4',5,5'-Pentachloro-4-biphenylol

## Properties
Formula: C12H5Cl5O
Exact mass: 339.8783
Mol weight: 342.4325

## Cross-references
CAS: 59512-50-4
PubChem: 17395471
ChEBI: 34416
NIKKAJI: J440.265K
